Reaction: AG-3-nitrotyrosine (MNXM162303) + 2-Aminobenzoyl-AIE (MNXM165683) = 2-Aminobenzoyl-AIEAG-3-nitrotyrosine (MNXM165684) + H2O (WATER)
Not balanced or not checked.

The same reaction in each source database:
- SABIO-RK: H2O + 2-Aminobenzoyl-AIEAG-3-nitrotyrosine = AG-3-nitrotyrosine + 2-Aminobenzoyl-AIE

Names: streptopain
EC numbers: 3.4.22.10 (streptopain)
Source identifiers: SABIO-RK 10900
MetaNetX MNXR130137
